9 reactions in ModelSEED biochemistry, ordered through shared intermediates.

1. farnesyl-diphosphate:farnesyl-diphosphate farnesyltransferase (rxn00498): 2 Farnesyldiphosphate => PPi + Presqualene diphosphate. EC 2.5.1.-, 2.5.1.103, 2.5.1.21, 2.5.1.96
2. presqualene-diphosphate diphosphate-lyase (15-cis-4,4'-diapophytoene-forming) (rxn16635): Presqualene diphosphate <=> PPi + Dehydrosqualene. EC 2.5.1.96
3. 4,4'-diapophytoene:FAD oxidoreductase (rxn16594): FADH2 + 4,4'-Diapolycopene => FAD + 4,4'-Diaponeurosporene. EC 1.3.8.2
4. 4,4'-diapophytoene:FAD oxidoreductase (rxn16593): FADH2 + 4,4'-Diaponeurosporene => FAD + 4,4'-Diapo-zeta-carotene. EC 1.3.8.2
5. 4,4'-diapophytoene:FAD oxidoreductase (rxn16592): FADH2 + 4,4'-Diapo-zeta-carotene => FAD + 4,4'-Diapophytofluene. EC 1.3.8.2
6. 4,4'-diapophytoene:FAD oxidoreductase (rxn16565): FADH2 + 4,4'-Diapophytofluene => FAD + Dehydrosqualene. EC 1.3.8.2
7. crtP (ambiguous) (rxn22631): 4 O2 + 4,4'-Diapolycopene + 4 Donor-H2 <=> 6 H2O + 4,4'-Diapolycopenedial + 4 Acceptor. EC 1.14.99.44
8. 4,4'-diapolycopenedial dehydrogenase (rxn22632): 2 H2O + 4,4'-Diapolycopenedial + 2 Acceptor <=> 2 H+ + 4,4'-diapolycopen-4,4'-dioic acid + 2 Donor-H2. EC 1.2.99.-
9. RXN-12260.c (rxn22720): 4,4'-diapolycopen-4,4'-dioic acid <=> 4,4'-diapolycopen-4,4'-dioic acid glycosyl diester

These steps belong to the MetaCyc pathway 4,4'-diapolycopenedioate biosynthesis.
Classes: C30 Carotenoid Biosynthesis; Triterpenoid Biosynthesis; Carotenoid Biosynthesis; Terpenoid Biosynthesis; Secondary Metabolite Biosynthesis